TOX2: innate immunity interactions
Curated in InnateDB. Organism: Homo sapiens.

APP interacts with TOX2 (physical association). protein array, PMID 21832049